Enzyme: P-type Mn2+ transporter
EC 7.2.2.22
Class: Translocases > Catalysing the translocation of inorganic cations > Linked to the hydrolysis of a nucleoside triphosphate
Systematic name: ATP phosphohydrolase (P-type, Mn2+-exporting)
Also called: Mn(II)-translocating P-type ATPase; Mn2+-exporting ATPase; P1B-type ATPase (ambiguous); ctpC (gene name)

[Reaction]
  ATP + H2O + Mn2+[side 1] = ADP + phosphate + Mn2+[side 2]

[Substrates]
  ATP; H2O; Mn2+[side 1]

[Products]
  ADP; phosphate; Mn2+[side 2]

[Comment]
  A P-type ATPase that undergoes covalent phosphorylation during the transport cycle. The enzyme, detected in mycobacteria, is a high affinity slow turnover ATPase exporting Mn2+.

[Orthologs]
  manganese-transporting P-type ATPase C (ctpC, K12950)

[History]
  EC 7.2.2.22 created 2021

[References]
  Padilla-Benavides T et al. A novel P(1B)-type Mn2+-transporting ATPase is required for secreted protein metallation in mycobacteria. J Biol Chem 288:11334-47 (2013) PMID:23482562
